Pathway figure: Integrated analysis of network pharmacology combined with transcriptomics
Paper: Integrated network pharmacology, transcriptomics and experimental validation to explore mechanisms of Wenyang Jiedu Granule on IAV-induced pneumonia. Shengle Qin, et al. Chin Herb Med. 2026 Apr;18(2). PMC13069639, F8
Possible Homo sapiens genes, matched automatically to the figure's text: CD4, FOS, MTOR, MCL1, PCCA, RET, JUN, SYK, VEGFA, BCL2, LEP, MME, FLT3, MMP3, INS, PTEN, BAX, MYD88, CCL2, CCL7, MUC5B, S100A9
Possible Mus musculus genes, matched automatically to the figure's text: ras, Cd4, Fos, Mtor, Mcl1, Pcca, Ret, Jun, Syk, Vegfa, Bcl2, Lep, Mme, Flt3, Mmp3, Pten, Mp, Bax, Cxcl1, Cxcl2, Myd88, Ccl2, Ccl7, Muc5b, S100a9

Caption: Integrated analysis of network pharmacology combined with transcriptomics. (A) Venn diagram of the common enriched signaling pathways of transcriptomics and network pharmacology. (B) TCM-component-target-pathway network of the therapeutic effect of WYJD against IAV-induced pneumonia. (C) Candidate pathways related to the therapeutic effect of WYJD against IAV-induced pneumonia. The differentially expressed proteins by transcriptomics and multi-analyte suspension array are labeled in green
